MNXR133669: phenylalanine 4-monooxygenase

Reaction: 6-Methyltetrahydropterin (MNXM1101275) + O2 (MNXM735438) + L-phenylalanine (MNXM741664) = 6-Methyldihydropterin (MNXM164374) + L-tyrosine (MNXM76) + H2O (WATER)
Not balanced or not checked.
Compounds:
- 6-Methyltetrahydropterin (MNXM1101275; chebi:166567), C7H11N5O, charge 0, SMILES CC1CNC2=C(N1)C(=O)NC(N)=N2
- O2 (MNXM735438; chebi:15379), O2, charge 0, SMILES O=O
- L-phenylalanine (MNXM741664; chebi:58095), C9H11NO2, charge 0, SMILES [NH3+][C@@H](CC1=CC=CC=C1)C(=O)[O-]
- 6-Methyldihydropterin (MNXM164374; sabiorkM:23133)
- L-tyrosine (MNXM76; chebi:58315), C9H11NO3, charge 0, SMILES [NH3+][C@@H](CC1=CC=C(O)C=C1)C(=O)[O-]
- H2O (WATER; mnx:WATER), H2O, charge 0, SMILES [H]O[H]
EC numbers: 1.14.16.1 (phenylalanine 4-monooxygenase); 1.14.16.2 (tyrosine 3-monooxygenase); 1.14.16.4 (tryptophan 5-monooxygenase)

The same reaction in each source database:
- SABIO-RK 8067: L-Phenylalanine + O2 + 6-Methyltetrahydropterin = H2O + L-Tyrosine + 6-Methyldihydropterin
